Reaction: beta-D-fructose 6-phosphate [side 1] + Lev-EIIBCD [side 1] = D-fructose [side 2] + Lev-EIIBCD-phosphate [side 1]
Not balanced or not checked. Transport between compartments.

The same reaction in each source database:
- ModelSEED: D-Fructose [outside] + Lev-EIIBCD-phosphate [inside] = D-fructose-6-phosphate [inside] + Lev-EIIBCD [inside]

Names: rbs_298

Source identifiers: ModelSEED rxn11096
MetaNetX MNXR136476
